Pathway figure: Partial list of AMPK targets
Paper: Past Strategies and Future Directions for Identifying AMP-Activated Protein Kinase (AMPK) Modulators. Sarah E. Sinnett, et al. Pharmacol Ther. ;143(1):111-118. PMC3991011, Fig. 1

Caption: A partial list of AMPK targets. A. AMPK phosphorylates and inhibits acetyl CoA carboxylase 1 and 2 (ACC1 and ACC2), resulting in decreased fatty acid synthesis and increased fatty acid oxidation, respectively (). CPT1, carnitine palmitoyltransferase 1. B. AMPK phosphorylates CREB-regulated transcription coactivator 2 (CRTC2). Phosphorylation sequesters the coactivator to the cytoplasm, ultimately down-regulating gluconeogenesis (; ). The graphical portrayal of this pathway varies, with some authors depicting phosphorylation of CRTC2 by AMPK prior to nuclear export; others depict only cytoplasmic phosphorylation (; ).
